Pathway: fatty acid biosynthesis
Organism: Cyanidium caldarium (Red alga)

Class: Lipid metabolism

Member: Biotin carboxyl carrier protein of acetyl-CoA carboxylase, gene accB, UniProt O19918
  Location: Plastid, chloroplast
  Function: This protein is a component of the acetyl coenzyme A carboxylase complex; first, biotin carboxylase catalyzes the carboxylation of the carrier protein and then the transcarboxylase transfers the carboxyl group to form malonyl-CoA.
Member: Acyl carrier protein, gene acpP, UniProt O19921
  Location: Plastid, chloroplast
  Function: Carrier of the growing fatty acid chain in fatty acid biosynthesis.
  Evidence for the pathway: by sequence model
